MNXR149231: R05504

Reaction: 5-Chloro-2-hydroxymuconic semialdehyde = 2-Hydroxymuconic semialdehyde + chloride
Not balanced or not checked.
Compounds:
- 5-Chloro-2-hydroxymuconic semialdehyde (MNXM1369292; seedM:cpd04364), C6H4ClO4, charge -1, SMILES O=CC(Cl)C=CC(=O)C(=O)[O-]
- 2-Hydroxymuconic semialdehyde (MNXM1370982; seedM:cpd00518), C6H5O4, charge -1, SMILES O=CCC=CC(=O)C(=O)[O-]
- chloride (MNXM735978; chebi:17996), Cl, charge -1, SMILES [Cl-]
EC numbers: 1.97.1.-

The same reaction in each source database:
- ModelSEED rxn03795 (R05504): H+ + 5-Chloro-2-hydroxymuconic semialdehyde = Cl- + 2-Hydroxymuconic semialdehyde
